Caption: Mechanosensory systems, mechanotransduction, and mechanical memory of cancer cells are characterized by ongoing epigenetic modifications in the most extensively studied context of matrix stiffness. Cancer cells perceive high matrix stiffness through integrin activation, which encourages cytoskeletal reorganization, which then facilitates the translocation of mechanotransducing transcription factors, runt-related transcription factor 2 (RUNX2), and yes-associated protein (YAP), to the nucleus. These mechanosensory and mechanotransduction mechanisms arise in minutes to hours after encountering a rigid matrix. In the long term, mechanotransduction can result in epigenetic alterations, which include histone modifications by histone acetyltransferases (HATs) and histone deacetylases (HDACs), methylation of DNA (typically leads to gene silencing), and expression of non-coding RNAs, which initiate transcriptional gene silencing. When the level of mechanical stress and time of priming are severe enough (days to weeks), phenotypic adjustments are assumed to be preserved by the mechanical memory of cancer cells, which is enacted through sustained epigenetic alterations. Mechanical memory mechanisms appear to account for a key part of the metastasis pathway in that they directly couple the biophysical adaptations of cancer cells inherited from the primary cancer with the adaptations that propel the advancement of the disease to secondary cancer locations
Paper: Impact of the ECM on the Mechanical Memory of Cancer Cells. Claudia Tanja Mierke, et al. Cells. 2025 Nov;14(21). PMC12609669, F3
Pathway figure: Mechanosensory systems, mechanotransduction, and mechanical memory of cancer cells are characterized by ongoing epigenetic modifications in the most extensively studied context of matrix stiffness
